Caption: Metabolic Pathway of Acrylamide
Paper: Effects of dietary acrylamide on kidney and liver health: Molecular mechanisms and pharmacological implications. Mohammed Nazish Quasmi, et al. Toxicol Rep. 2025 Jun;14(NA). PMC11699442, F2
Pathway figure: Dietary acrylamide on kidney and liver health: Molecular mechanisms and pharmacological implications
